Curated chemical-gene interactions, Comparative Toxicogenomics Database
Organism: Rattus norvegicus

The compound results in increased phosphorylation of protein:
- Akt1 (PMID 24946264)

Interactions in context:
- 2-(4-morpholinyl)-8-phenyl-4H-1-benzopyran-4-one inhibits the reaction [the compound inhibits the reaction [Glucose results in decreased phosphorylation of AKT1 protein]] (PMID 24946264)
- 2-(4-morpholinyl)-8-phenyl-4H-1-benzopyran-4-one inhibits the reaction [the compound results in increased phosphorylation of AKT1 protein] (PMID 24946264)
- the compound inhibits the reaction [Glucose results in decreased phosphorylation of AKT1 protein] (PMID 24946264)

Effects on cell and tissue processes:
- 2-(4-morpholinyl)-8-phenyl-4H-1-benzopyran-4-one inhibits the reaction [the compound inhibits the reaction [Glucose results in increased apoptotic process]], in Pancreas, Cell Line (PMID 24946264)
- the compound inhibits the reaction [Glucose results in increased apoptotic process], in Pancreas, Cell Line (PMID 24946264)
- the compound inhibits the reaction [Streptozocin results in increased apoptotic process], in Pancreas (PMID 24946264)
- 2-(4-morpholinyl)-8-phenyl-4H-1-benzopyran-4-one inhibits the reaction [the compound results in increased cell population proliferation], in Pancreas, Cell Line (PMID 24946264)
- the compound results in increased cell population proliferation, in Pancreas, Cell Line (PMID 24946264)
- the compound inhibits the reaction [Glucose results in increased reactive oxygen species metabolic process], in Pancreas, Cell Line (PMID 24946264)
- the compound inhibits the reaction [Streptozocin results in decreased superoxide dismutase activity], in Pancreas (PMID 24946264)
- the compound inhibits the reaction [Streptozocin results in decreased superoxide dismutase activity], in Plasma (PMID 24946264)

Compound: deuterohemin-alanyl-histidyl-threonyl-valyl-glutamyl-lysine (MeSH C552681)
